Pathway: isopentenyl diphosphate biosynthesis via DXP pathway
Organism: Cannabis sativa (Hemp) (Marijuana)

Class: Isoprenoid biosynthesis

Sub-pathway: isopentenyl diphosphate from 1-deoxy-D-xylulose 5-phosphate
Step 1 of 6: 1-deoxy-D-xylulose-5-phosphate reductoisomerase, chloroplastic, gene DXR, UniProt A0A7J6G7L9, EC 1.1.1.267
  1-deoxy-D-xylulose 5-phosphate + NADPH + H(+) => 2-C-methyl-D-erythritol 4-phosphate + NADP(+) [RHEA:13717]
  Cofactors: Mn(2+), Mg(2+)
  Location: Plastid, chloroplast stroma
  Evidence for the pathway: by similarity
Step 6 of 6: 4-hydroxy-3-methylbut-2-enyl diphosphate reductase, chloroplastic, gene HDR, UniProt A0A7J6F8C5, EC 1.17.7.4
  (2E)-4-hydroxy-3-methylbut-2-enyl diphosphate + 2 reduced [2Fe-2S]-[ferredoxin] + 2 H(+) => isopentenyl diphosphate + 2 oxidized [2Fe-2S]-[ferredoxin] + H2O [RHEA:24488]
  (2E)-4-hydroxy-3-methylbut-2-enyl diphosphate + 2 reduced [2Fe-2S]-[ferredoxin] + 2 H(+) => dimethylallyl diphosphate + 2 oxidized [2Fe-2S]-[ferredoxin] + H2O [RHEA:24825]
  Cofactors: [4Fe-4S] cluster
  Location: Plastid, chloroplast stroma
  Function: Enzyme of the plastid non-mevalonate pathway for isoprenoid biosynthesis that converts 1-hydroxy-2-methyl-2-(E)-butenyl 4-diphosphate into isopentenyl diphosphate (IPP) and dimethylallyl diphosphate (DMAPP). Is essential for chloroplast development.
  Evidence for the pathway: by similarity
